Autophagic compensation in resistance to MET-targeted therapy
Targeting the HGF/MET Axis in Cancer Therapy: Challenges in Resistance and Opportunities for Improvement. Xing Huang, et al. Front Cell Dev Biol. 2020;8:152. PMC7218174, FIGURE 3

Autophagic compensation in resistance to MET-targeted therapy. CagA protein negatively regulates autophagy via the MET-mTOR signaling pathway; MET inhibition induces mTOR activation and ULK1 dephosphorylation to increase autophagy; Y1234/1235 dephosphorylation of MET mediates the metabolic transformation to autophagy; crizotinib and oridonin strengthen the positive feedback loop between autophagy and apoptosis in the resistance. mTOR, mammalian target of rapamycin; PDHC, pyruvate dehydrogenase complex; GLS, glutaminase; ULK1, UNC-51–like kinase.

Text mining of the figure suggests these Homo sapiens genes: HGF, MTOR, GLS, ULK1
